The Developmental Regulator SEEDSTICK Controls Structural and Mechanical Properties of the Arabidopsis Seed Coat
The Developmental Regulator SEEDSTICK Controls Structural and Mechanical Properties of the Arabidopsis Seed Coat. Ignacio Ezquer, et al. Plant Cell. 2016 Oct;28(10):2478-2492. PMC5134981, F7

Model of the Central Role of STK in the Differentiation of Cell Wall of the Seed Coat Epidermal Cells.The transcription factor STK regulates a complex regulatory network involving pectin maturation and cellulose deposition, driving the strengthening of the cell wall in the seed coat. STK controls the methylesterification status of the cell wall in the seed coat by repressing activity. STK represses genes involved in pectin maturation, including LUH/MUM1, MYB61, SBT1.7, and MUM2. As a transcription factor, LUH/MUM1 appears to antagonize STK function since each represses the other's activity. At the same time, STK directly promotes expression of the inhibitor PMEI6. This could explain the low PMEI6 transcript levels and higher activity in stk seeds. This results in higher levels of demethylesterified , thereby exposing more negative charges that are involved in Ca2+ binding that might, directly or indirectly, strengthen the cell wall. The effects of induced stiffness in the seed coat might delay primary cell wall rupture with the described consequences for mucilage swelling. STK may play a parallel role in the positive regulatory control of cellulose biosynthesis in the mucilage ray via the FEI2-CESA5 pathway. STK directly controls CESA5 but does not induce changes in SOS5, CESA3, and COBL2 expression. STK negatively influences glucomannan deposition in the adherent mucilage by repressing CSLA2 regulation. STK controls cellulose deposition in the columellae and the radial cell wall promoting the expression of CESA5 and repressing CESA2. STK promotes cellulose deposition to fulfill the need for a structural link required for the assembly/organization of pectin in the seed coat epidermal cell wall. The formation of this matrix may require the pectin matrix to be organized around cellulose rays in the columellae.
